Engineered yeast platform for the enhanced production of pentacyclic triterpenes
Upregulating the mevalonate pathway and repressing sterol synthesis in Saccharomyces cerevisiae enhances the production of triterpenes. Jan Niklas Bröker, et al. Appl Microbiol Biotechnol. 2018;102(16):6923-6934. PMC6096838, F5

Engineered yeast platform for the enhanced production of pentacyclic triterpenes. The MVA pathway was pushed by the overexpression of ERG13 and tHMGR, and pulled by the knockout of ROX1 to enhance the productivity of MVA pathway and late sterol biosynthesis. To redirect metabolic flux from late sterol biosynthesis into the synthesis of pentacyclic triterpenes by the T. koksaghyz lupeol synthase (TkLUP), the CTR3 promoter (PCTR3) was used to inhibit the expression of ERG7 following the addition of copper (Cu2+). An additional effect on 2,3-oxidosqualene accumulation was achieved by the missing repression of ERG9 and ERG1 due to the lower sterol content (lanosterol and ergosterol). Dashed arrows represent multiple enzymatic reactions

Automatic matches of the figure's words to Homo sapiens gene names (unchecked): CUZD1
